MNXR173324: amygdalin beta-glucosidase

Reaction: beta-D-glucose + (R)-prunasin = (R)-amygdalin + H2O
Mass and charge balanced.
EC numbers: 3.2.1.117 (amygdalin beta-glucosidase)

The same reaction in each source database:
- ModelSEED rxn15386 (amygdalin beta-glucosidase; R02985; amygdalase; amygdalin beta-D-glucohydrolase; amygdalin glucosidase; amygdalin hydrolase; amygdalinase): beta-D-Glucose + (R)-Prunasin = H2O + (R)-Amygdalin
